Reaction: ATP:[SAMP]-Gly-Gly adenylyltransferase
KEGG reaction R12099

Equation:
ATP + [SAMP]-Gly-Gly <=> Diphosphate + [SAMP]-Gly-Gly-AMP

Compounds:
  ATP (C00002, C10H16N5O13P3)
  Diphosphate (C00013, H4P2O7)
  [SAMP]-Gly-Gly (C21900, C4H7N2O3R)
  [SAMP]-Gly-Gly-AMP (C21901, C14H19N7O9PR)

Enzymes:
  SAMP-activating enzyme (EC 2.7.7.100)

Cross-references:
  RHEA: 56103
